Pathway figure: Effect of aberrantly expressed long non-coding RNAs on cell death in different modes
Paper: Long non-coding RNA in the regulation of cell death in hepatocellular carcinoma. Jiang Wang, et al. World J Clin Oncol. 2025 Apr 24;16(4). PMC12019274, F1
Automatic matches of the figure's words to Homo sapiens gene names (unchecked): MLKL, H19, MIR675, RIPK3, AGO2, SLC7A11, HEPFAL, GPX4, GSDMD, SIRT1, NLRP3, CDKN2A

Caption: Effect of aberrantly expressed long non-coding RNAs on cell death in different modes. A: H19 promotes the phosphorylation of MLKL by RIPK 3 through the miR-675 pathway, and MLKL forms a complex and translocates to the plasma membrane, ultimately leading to necroptosis; B: SNHG 11 binds miR-184 and targets AGO2; Caspase 3 expression increases and promotes apoptosis; C: HEPFAl promotes ferroptosis by modifying SLC7A11 ubiquitination; D: SNHG7 inhibits NLRP3-dependent pyroptosis by targeting the miR-34a/SIRT1 axis in liver cancer; E: NBR2 inhibits autophagy-induced cell proliferation through the ERK and JNK pathways; F: CDKN2A involved in the MAPK signaling pathway. LncRNAs: Long non-coding RNA
